(E)-cinnamaldehyde + NAD(+) + H2O = (E)-cinnamate + NADH + 2 H(+)
Rhea reaction RHEA:88115

Left side:
- (E)-cinnamaldehyde: CHEBI:16731; formula C9H8O, charge 0; SMILES O=C/C=C/c1ccccc1
- NAD(+) [NAD(1−)]: CHEBI:57540; formula C21H26N7O14P2, charge -1; SMILES NC(=O)c1ccc[n+]([C@@H]2O[C@H](COP(=O)([O-])OP(=O)([O-])OC[C@H]3O[C@@H](n4cnc5c(N)ncnc54)[C@H](O)[C@@H]3O)[C@@H](O)[C@H]2O)c1
- H2O [water]: CHEBI:15377; formula H2O, charge 0; SMILES O
Right side:
- (E)-cinnamate [trans-cinnamate]: CHEBI:15669; formula C9H7O2, charge -1; SMILES O=C([O-])/C=C/c1ccccc1
- NADH [NADH(2−)]: CHEBI:57945; formula C21H27N7O14P2, charge -2; SMILES NC(=O)C1=CN([C@@H]2O[C@H](COP(=O)([O-])OP(=O)([O-])OC[C@H]3O[C@@H](n4cnc5c(N)ncnc54)[C@H](O)[C@@H]3O)[C@@H](O)[C@H]2O)C=CC1
- 2 x H(+) [hydron]: CHEBI:15378; formula H, charge 1; SMILES [H+]
Status: approved, chemically balanced.
Specific form of: an aldehyde + NAD(+) + H2O = a carboxylate + NADH + 2 H(+) (RHEA:16185)

Enzymes curated in Swiss-Prot (15 proteins, 11 organisms):
- Homo sapiens (Human): ALDH1A1, Aldehyde dehydrogenase 1A1 (P00352; physiological direction left-to-right; experimental; PMID:36966166); ALDH3A1, Aldehyde dehydrogenase 3A1 (P30838; physiological direction left-to-right; experimental; PMID:36966166)
- Bos taurus (Bovine): ALDH3A1, Aldehyde dehydrogenase 3A1 (P30907; physiological direction left-to-right; by similarity); ALDH1A1, Aldehyde dehydrogenase 1A1 (P48644; physiological direction left-to-right; by similarity)
- Canis lupus familiaris (Dog) (Canis familiaris): ALDH3A1, Aldehyde dehydrogenase 3A1 (A3RF36; physiological direction left-to-right; by similarity)
- Equus caballus (Horse): ALDH1A1, Aldehyde dehydrogenase 1A1 (P15437; physiological direction left-to-right; by similarity)
- Gallus gallus (Chicken): ALDH1A1, Aldehyde dehydrogenase 1A1 (P27463; physiological direction left-to-right; by similarity)
- Macaca fascicularis (Crab-eating macaque) (Cynomolgus monkey): ALDH1A1, Aldehyde dehydrogenase 1A1 (Q8HYE4; physiological direction left-to-right; by similarity)
- Mesocricetus auratus (Golden hamster): ALDH1A1, Aldehyde dehydrogenase 1A1 (P86886; physiological direction left-to-right; by similarity)
- Mus musculus (Mouse): Aldh1a1, Aldehyde dehydrogenase 1A1 (P24549; physiological direction left-to-right; by similarity); Aldh3a1, Aldehyde dehydrogenase 3A1 (P47739; physiological direction left-to-right; by similarity)
- Oryctolagus cuniculus (Rabbit): ALDH1A1, Aldehyde dehydrogenase 1A1 (Q8MI17; physiological direction left-to-right; by similarity)
- Ovis aries (Sheep): ALDH1A1, Aldehyde dehydrogenase 1A1 (P51977; physiological direction left-to-right; by similarity)
- Rattus norvegicus (Rat): Aldh3a1, Aldehyde dehydrogenase 3A1 (P11883; physiological direction left-to-right; by similarity); Aldh1a1, Aldehyde dehydrogenase 1A1 (P51647; physiological direction left-to-right; by similarity)

Literature: PMID:36966166
